Drug group: Lomitapide
KEGG drug group DG00362

[Class]
* Hypolipidemic agent
* DG01946  Hypolipidemic agent
* Metabolizing enzyme substrate
* DG01633  CYP3A/CYP3A4 substrate
* DG02913  CYP3A4 substrate

[Members]
* D09637  Lomitapide (USAN/INN)
* D09638  Lomitapide mesylate (USAN); Lomitapide mesilate (JAN)  <JP/US>

[Comment]
* ATC code: C10AX12
